CRK: pathway-derived functional interactions
Reactome functional interaction network. Organism: Homo sapiens.

- CRK acts on [activation, catalysis, same complex, shared input] RAP1A.
- CRK acts on [activation, same complex, shared input] RAPGEF1.
- CRK acts on [activation] MAP2K4, MAP3K1, MAP3K7, MAPK8, RHOA, RHOQ.
- CRK acts on and is acted on by [activation, catalysis, same complex, shared input] RAP1B.
- CRK acts on and is acted on by [activation, catalysis] RAC1.
- CRK is acted on by [activation, same complex, shared input] HGF, IRS1, ITGB3, MET, PDGFB, PDGFRB, SRC.
- CRK is acted on by [activation] ANGPT1, EFNB1, EFNB2, EFNB3, EPHB1, GDNF, GFRA1, IGF1, IGF1R, ITGAV, PIK3CA, PIK3R1, PRKCA, PRKCB, PRKCD, PRKCE, PRKCG, PRKCH, PRKCQ, RAB4A, RET, RPS6KB1, TEK.
- CRK is acted on by [expression control] YY1.
- CRK is functionally linked, without direction, to [activation, inhibition] PTPN1.
- CRK is functionally linked, without direction, to [same complex, shared input] APBB1IP, ARF6, BRAF, CBL, CD247, CD3G, DBNL, DOCK1, DOK2, EFNA5, ELMO1, ELMO2, EPHA3, FCGR1A, FCGR2A, FCGR3A, FGA, FGB, FGG, FLT4, FN1, FRS2, FRS3, FYN, GAB1, GAB2, GGA3, GRAP2, GRB2, HSP90AA1, IGHG1, IGHG2, IGHG3, IGHG4, IGHV, IGHV1-2, IGHV1-46, IGHV1-69, IGHV2-5, IGHV2-70, IGHV3-11, IGHV3-13, IGHV3-23, IGHV3-30, IGHV3-33, IGHV3-48, IGHV3-53, IGHV3-7, IGHV3-9, IGHV4-34, IGHV4-39, IGHV4-59, IGHV7-81, IGKC, IGKV1-12, IGKV1-16, IGKV1-17, IGKV1-33, IGKV1-39, IGKV1-5, IGKV1D-12, IGKV1D-16, IGKV2-29, IGKV2-30, IGKV2D-28, IGKV2D-30, IGKV2D-40, IGKV3-11, IGKV3-15, IGKV3-20, IGKV3D-20, IGKV4-1, IGKV5-2, IGLC1, IGLC2, IGLC3, IGLC6, IGLC7, IGLV, IGLV1-40, IGLV1-44, IGLV1-47, IGLV1-51, IGLV2-11, IGLV2-14, IGLV2-23, IGLV2-8, IGLV3-1, IGLV3-19, IGLV3-21, IGLV3-25, IGLV3-27, IGLV6-57, IGLV7-43, ITGA2B, KDR, LAT, LCP2, MAP4K1, NGF, NTRK1, PDGFA, PDGFRA, PTK2, PTK2B, PTPN11, PXN, SH2B2, SHB, SORBS1, SYK, TLN1, TRIP6, V1-11, V1-13, V1-16, V1-20, V1-3, V1-5, V1-7, V1-9, V2-11, V2-15, V2-17, V2-19, V2-8, V3-2, V3-3, V3-4, V4-1, V4-2, V4-6, V5-1, V5-4, V5-6, VEGFA, VEGFC, VEGFD, VWF, YES1, YWHAB.
- CRK is functionally linked, without direction, to [same complex] IRS2, KIDINS220.
- CRK is inhibited by (-) [inhibition, same complex, shared input] BCAR1.